# Snmp1, Sensory neuron membrane protein 1 (Drosophila melanogaster)

Lipid-related gene in the LIPID MAPS Proteome Database (LMP009173). Gene ID 42514. UniProt Q9VDD3.

Synonyms: CG7000; Dmel\CG7000; snmp; Snmp; SNMP; snmp1; SNMP1
Map Location: 93C2-93C2
GO process: cell adhesion (IEA); cell surface receptor signaling pathway (IMP); lipid homeostasis (IMP); pupariation (IMP); response to pheromone (IMP); sensory perception of smell (IEA)
GO component: dendrite (IDA); integral component of membrane (IEA); neuronal cell body (IDA); plasma membrane (IEA)
Domains: Adhesion molecule CD36; CD36 antigen